Category: Hodgkin lymphoma;PMBL
Organism: Homo sapiens
Source: CancerGeneCensus, tumour types somatic

Members (7):
CD274, CIITA, PDCD1LG2, PIERCE2, RMI2, SNX29, SOCS1